Reactions and enzymes of one metabolic pathway (part 2 of 2)
- adenosylcobinamide kinase (EC 2.7.1.156) [Escherichia coli K-12 cobU]: Adenosyl cobinamide + GTP <=> Adenosyl cobinamide phosphate + GDP
   note: natural substrates
   ids: KEGG R06558; MetaCyc RXN-14063; BRENDA BS359163
- corrinoid adenosyltransferase (EC 2.5.1.17) [Escherichia coli K-12 btuR; Bacillus subtilis subsp. subtilis str. 168 yvqK]; no enzyme assigned: cob(II)alamin = cob(I)alamin
   note: unclear reaction; natural substrates
   ids: KEGG R00099; MetaCyc RXN0-1565; BRENDA BS400689
- no enzyme assigned: Cob(II)alamin <=> Aquacob(III)alamin
   note: no specific enzyme; natural substrates
   ids: KEGG R00097
- Holocytochrome-c synthase (EC 4.4.1.17) [Homo sapiens HCCS; Mus musculus Hccs; Saccharomyces cerevisiae S288C CYC3, CYT2]; holocytochrome-c1 synthase (EC 4.4.1.B1): Holocytochrome c = apocytochrome c + heme
   note: multi-step reaction; natural substrates, multi-step reaction, protein
   ids: KEGG R02480; BRENDA BR11631
- cyanocobalamin reductase (EC 1.16.1.6) [Homo sapiens MMACHC; Mus musculus Mmachc]: NADPH + cyanocob(III)alamin = NADP+ + cob(I)alamin + cyanide
   note: natural substrates
   ids: KEGG R02999; BRENDA BS287876
- corrinoid adenosyltransferase (EC 2.5.1.17) [Escherichia coli K-12 btuR; Bacillus subtilis subsp. subtilis str. 168 yvqK]: cob(I)inamide + ATP = adenosylcobinamide + triphosphate
   note: natural substrates
   ids: KEGG R07268; BRENDA BS386419,BS421863
- protochlorophyllide reductase (EC 1.3.1.33) [Arabidopsis thaliana PORA, PORB, PORC]: divinyl protochlorophyllide a + NADPH = divinyl chlorophyllide a + NADP+
   note: natural substrates
   ids: KEGG R06286; BRENDA BS386455
- corrinoid adenosyltransferase (EC 2.5.1.17) [Escherichia coli K-12 btuR; Bacillus subtilis subsp. subtilis str. 168 yvqK]: ATP + cob(I)yrinic acid a,c-diamide = triphosphate + adenosylcob(III)yrinic acid a,c-diamide
   note: natural substrates
   ids: KEGG R05220; BRENDA BS436324
-  (EC SPONTANEOUS): 2 D-Urobilinogen + Oxygen <=> 2 D-Urobilin + 2 H2O
   note: non-enzymatic; natural substrates
   ids: KEGG R00070; MetaCyc RXN-16676
- no enzyme assigned: Hemoglobin + Oxygen <=> Oxyhemoglobin
   note: natural substrates
   ids: KEGG R03682
- no enzyme assigned: 2 I-Urobilinogen + Oxygen <=> 2 Urobilin + 2 H2O
   note: non enzymatic; natural substrates
   ids: KEGG R06254
- no enzyme assigned: 2 L-Urobilinogen + Oxygen <=> 2 L-Urobilin + 2 H2O
   note: non enzymatic; natural substrates
   ids: KEGG R06255
-  (EC 2.5.1);  (EC 2.5.1.bl): Bacteriochlorophyllide c + trans,trans-Farnesyl diphosphate <=> Bacteriochlorophyll c + Diphosphate
   note: bacteriochlorophyll synthase; natural substrates
   ids: KEGG R09064; MetaCyc RXN-17452
-  (EC 2.5.1): Bacteriochlorophyllide d + trans,trans-Farnesyl diphosphate <=> Bacteriochlorophyll d + Diphosphate
   note: bacteriochlorophyll synthase; natural substrates
   ids: KEGG R09065
- chlorophyll(ide) b reductase (EC 1.1.1.294) [Arabidopsis thaliana NOL, NYC1]: 7(1)-Hydroxychlorophyll a + NAD+ <=> Chlorophyll b + NADH + H+
   note: natural substrates
   ids: KEGG R09069; MetaCyc RXN-7678_WOP
- no enzyme assigned: Hemoglobin <=> Globin + Heme
   note: natural substrates
   ids: KEGG R03684
- no enzyme assigned: Myoglobin <=> Globin + Heme
   note: natural substrates
   ids: KEGG R04977
-  (EC 1.16.8): 2 Cob(II)yrinate a,c diamide + Reduced FMN <=> 2 Cob(I)yrinate a,c diamide + FMN + 2 H+
   note: natural substrates
   ids: KEGG R05218
- glutamate-tRNA ligase (EC 6.1.1.17) [Homo sapiens EARS2, EPRS1; Mus musculus Ears2, Eprs1; Saccharomyces cerevisiae S288C GUS1, MSE1; Escherichia coli K-12 gltX; Arabidopsis thaliana At5g26710, OVA3; Bacillus subtilis subsp. subtilis str. 168 gltX]; glutamate-tRNAGln ligase (EC 6.1.1.24) [Homo sapiens EARS2; Mus musculus Ears2]: tRNA(Glu) + L-Glutamate + ATP <=> L-Glutamyl-tRNA(Glu) + Diphosphate + AMP
   note: natural substrates, nucleotide
   ids: KEGG R05578
- no enzyme assigned: Divinylprotochlorophyllide + 2 H+ <=> Protochlorophyllide
   note: unclear reaction, 4-vinyl protochlorophyllide reductase, bchJ; natural substrates
   ids: KEGG R06271
- no enzyme assigned: 7(1)-Hydroxychlorophyllide a <=> Chlorophyllide
   note: hydroxy-chlorophyllide a reductase; natural substrates
   ids: KEGG R09066
- precorrin-8X methylmutase (EC 5.4.99.61): Precorrin-8X = hydrogenobyrinate
   note: natural substrates
   ids: KEGG R05177; MetaCyc 5.4.1.2-RXN; SABIO-RK 4794; BRENDA BR16
- precorrin-3B synthase (EC 1.14.13.83): precorrin-3A + NADH + H+ + O2 = precorrin-3B + NAD+ + H2O
   note: oxidoreduction, CobG, [Fe-S]; natural substrates
   ids: KEGG R05217; MetaCyc R321-RXN; BRENDA BR47982
- protoporphyrinogen oxidase (EC 1.3.3.4) [Homo sapiens PPOX; Mus musculus Ppox; Saccharomyces cerevisiae S288C HEM14; Arabidopsis thaliana PPOX2, PPOX1]: protoporphyrinogen IX + 3 O2 = protoporphyrin IX + 3 H2O2
   note: multi-step reaction; natural substrates, multi-step reaction
   ids: KEGG R03222; MetaCyc PROTOPORGENOXI-RXN; SABIO-RK 12850; BRENDA BR36840
- cobalt-precorrin-8 methylmutase (EC 5.4.99.60): cobalt-precorrin-8 = cobyrinate
   note: natural substrates
   ids: KEGG R05814; MetaCyc RXN-8768; BRENDA BR51009
- precorrin-2 dehydrogenase (EC 1.3.1.76) [Saccharomyces cerevisiae S288C MET8; Escherichia coli K-12 cysG; Bacillus subtilis subsp. subtilis str. 168 sirC]: precorrin-2 + NAD+ = sirohydrochlorin + NADH + H+
   note: multifunctional enzyme: siroheme synthase: precorrin-2 dehydrogenase (R03194+R03947+R02864)   following after R03194, subsequently R02864; natural substrates
   ids: KEGG R03947; MetaCyc DIMETHUROPORDEHYDROG-RXN; BRENDA BR47985
- magnesium-protoporphyrin IX monomethyl ester (oxidative) cyclase (EC 1.14.13.81) [Arabidopsis thaliana CRD1]; no enzyme assigned: 131-hydroxy-magnesium-protoporphyrin IX 13-monomethyl ester + NADPH + H+ + O2 = 131-oxo-magnesium-protoporphyrin IX 13-monomethyl ester + NADP+ + 2 H2O
   note: second step of three-step reaction (see R10068, R06265+R06266+R06267); natural substrates
   ids: KEGG R06266; MetaCyc RXN-5283; BRENDA BR51937
- no enzyme assigned; magnesium-protoporphyrin IX monomethyl ester (oxidative) cyclase (EC 1.14.13.81) [Arabidopsis thaliana CRD1]: 131-oxo-magnesium-protoporphyrin IX 13-monomethyl ester + NADPH + H+ + O2 = 3,8-divinyl protochlorophyllide a + NADP+ + 2 H2O
   note: last step of three-step reaction (see R10068, R06265+R06266+R06267); natural substrates
   ids: KEGG R06267; MetaCyc RXN-5284; BRENDA BR51938
- porphobilinogen synthase (EC 4.2.1.24) [Homo sapiens ALAD; Mus musculus Alad; Saccharomyces cerevisiae S288C HEM2; Escherichia coli K-12 hemB; Arabidopsis thaliana HEMB1, HEMB2; Bacillus subtilis subsp. subtilis str. 168 hemB]: 2 5-aminolevulinate = porphobilinogen + 2 H2O
   note: natural substrates
   ids: KEGG R00036; MetaCyc PORPHOBILSYNTH-RXN; SABIO-RK 627; BRENDA BR22826
-  (EC 1); beta-glucuronidase (EC 3.2.1.31) [Homo sapiens GUSB, KL; Mus musculus Gusb, Kl; Escherichia coli K-12 uidA]: Bilirubin beta-diglucuronide + 2 H2O + 3 Reduced acceptor <=> D-Urobilinogen + 2 D-Glucuronate + 3 Acceptor
   note: multi-step reaction; natural substrates, multi-step reaction, generic
   ids: KEGG R04979
- 3,8-divinyl protochlorophyllide a 8-vinyl-reductase (NADPH) (EC 1.3.1.75) [Arabidopsis thaliana DVR]: protochlorophyllide a + NADP+ = 3,8-divinyl protochlorophyllide a + NADPH + H+
   note: natural substrates
   ids: KEGG R06896; MetaCyc RXN1F-72; BRENDA BR47624
- no enzyme assigned: Uroporphyrinogen I + Reduced acceptor <=> Uroporphyrin I + Acceptor + 6 H+
   note: natural substrates, generic
   ids: KEGG R04971
- no enzyme assigned: Transferrin[Fe(III)]2 <=> Apotransferrin + 2 Fe3+
   note: natural substrates
   ids: KEGG R04155
- adenosylcobalamin/alpha-ribazole phosphatase (EC 3.1.3.73) [Escherichia coli K-12 cobC]; hydrogenobyrinic acid a,c-diamide synthase (glutamine-hydrolysing) (EC 6.3.5.9): alpha-ribazole 5'-phosphate + H2O = alpha-ribazole + phosphate
   note: natural substrates
   ids: KEGG R04594; MetaCyc RXN-16788; BRENDA BR47999
- magnesium dechelatase (EC 4.99.1.10) [Arabidopsis thaliana SGR1, SGR2, SGRL]: chlorophyll a + 2 H+ = pheophytin a + Mg2+
   note: Dechelation of Mg2+ in chlorophyll a to form pheophytin a has been observed in parsley leaves |CITS [16593821]|, olives |CITS [MinguezMosquera]|, and cabbage in coleslaw |CITS [Heaton96]|.  Dephytolization to form pheophorbide a was observed in coleslaw cabbage, but not in olives or parsley.; natural substrates
   ids: KEGG R08584; MetaCyc RXN-8378; BRENDA BR52076
- chlorophyll(ide) b reductase (EC 1.1.1.294) [Arabidopsis thaliana NOL, NYC1]: chlorophyll b + NADPH = 7-hydroxymethyl chlorophyll a + NADP+
   note: natural substrates
   ids: KEGG R09070; MetaCyc RXN-7678; BRENDA BS404659
- chlorophyllase (EC 3.1.1.14) [Arabidopsis thaliana CLH1, CLH2]: chlorophyll b + H2O = phytol + chlorophyllide b
   note: natural substrates
   ids: KEGG R09068; SABIO-RK 12704; BRENDA BS429220
- cobaltochelatase (EC 6.6.1.2): ATP + hydrogenobyrinic acid a,c-diamide + Co2+ + H2O = ADP + phosphate + cob(II)yrinic acid a,c-diamide
   note: natural substrates
   ids: KEGG R05227; MetaCyc R342-RXN; BRENDA BR48015
- adenosylcobinamide-phosphate synthase (EC 6.3.1.10): ATP + adenosylcobyric acid + (R)-1-aminopropan-2-ol = ADP + phosphate + adenosylcobinamide
   note: One of the substrates for this reaction, (R)-1-aminopropan-2-yl phosphate, is produced by CobD (EC 4.1.1.81, threonine-phosphate decarboxylase).; natural substrates
   ids: KEGG R07302; MetaCyc 6.3.1.10-RXN; BRENDA BR48013
- adenosylcobinamide kinase (EC 2.7.1.156) [Escherichia coli K-12 cobU]; adenosylcobinamide-phosphate guanylyltransferase (EC 2.7.7.62) [Escherichia coli K-12 cobU]: Adenosyl cobinamide phosphate + GTP <=> Adenosine-GDP-cobinamide + Diphosphate
   note: natural substrates
   ids: KEGG R05222; MetaCyc COBINPGUANYLYLTRANS-RXN; SABIO-RK 4833; BRENDA BR47996
- pheophorbide a oxygenase (EC 1.14.15.17) [Arabidopsis thaliana PAO]: pheophorbide a + 2 reduced ferredoxin [iron-sulfur] cluster + 2 H+ + O2 = red chlorophyll catabolite + 2 oxidized ferredoxin [iron-sulfur] cluster
   note: two-step reaction (see R11227+R11228); natural substrates, generic, protein
   ids: KEGG R08921; MetaCyc RXN-7740; BRENDA BR48853
- heme a synthase (EC 1.17.99.9) [Homo sapiens COX15; Mus musculus Cox15; Saccharomyces cerevisiae S288C COX15; Arabidopsis thaliana COX15; Bacillus subtilis subsp. subtilis str. 168 ctaA]: ferroheme o + H2O + 2 acceptor = ferroheme a + 2 reduced acceptor
   note: three-step reaction (see R12681+R12682+R12683); natural substrates, generic
   ids: KEGG R07412; MetaCyc RXN-18399; BRENDA BR53179
- no enzyme assigned: Bacteriochlorophyllide a <=> Bacteriochlorophyllide b
   note: unclear reaction; natural substrates
   ids: KEGG R09056
- chlorophyllide a 31-hydratase (EC 4.2.1.165); 3-vinyl bacteriochlorophyllide d 31-hydratase (EC 4.2.1.169): 3-devinyl-3-(1-hydroxyethyl)chlorophyllide a = chlorophyllide a + H2O
   note: natural substrates
   ids: KEGG R09059; MetaCyc RXN-8785; BRENDA BR51660,BS436424
- chlorophyllide a reductase (EC 1.3.7.15): 3-deacetyl-3-vinylbacteriochlorophyllide a + 2 oxidized ferredoxin [iron-sulfur] cluster + ADP + phosphate = chlorophyllide a + 2 reduced ferredoxin [iron-sulfur] cluster + ATP + H2O + 2 H+
   note: natural substrates, generic, protein
   ids: KEGG R09053; MetaCyc RXN-8792; BRENDA BR50937
- corrinoid adenosyltransferase EutT (EC 2.5.1.154) [Escherichia coli K-12 eutT]; corrinoid adenosyltransferase (EC 2.5.1.17) [Escherichia coli K-12 btuR; Bacillus subtilis subsp. subtilis str. 168 yvqK]: ATP + cob(I)alamin = triphosphate + coenzyme B12
   note: natural substrates
   ids: KEGG R01492; SABIO-RK 12282,1665; BRENDA BS353845,BS376312,BS437106
- no enzyme assigned: Heme <=> Cytochrome a
   note: natural substrates
   ids: KEGG R00312
- no enzyme assigned: Heme <=> Catalase
   note: natural substrates, protein
   ids: KEGG R00313
- no enzyme assigned: Heme <=> Peroxidase
   note: natural substrates, protein
   ids: KEGG R00314
- adenosylcobinamide hydrolase (EC 3.5.1.90): adenosylcobinamide + H2O = adenosylcobyric acid + (R)-1-aminopropan-2-ol
   note: natural substrates
   ids: KEGG R05226; MetaCyc R346-RXN; BRENDA BR48301
- 3,8-divinyl protochlorophyllide a 8-vinyl-reductase (NADPH) (EC 1.3.1.75) [Arabidopsis thaliana DVR]: divinyl chlorophyllide a + NADPH + H+ = monovinyl chlorophyllide a + NADP+
   note: natural substrates
   ids: KEGG R06272; MetaCyc RXN-5286; BRENDA BS426337
- no enzyme assigned: Divinyl chlorophyllide a <=> Divinylchlorophyll a
   note: unclear reaction; natural substrates
   ids: KEGG R06287
- magnesium chelatase (EC 6.6.1.1) [Arabidopsis thaliana CHLD, CHLH, CHLI1, CHLI2]: ATP + protoporphyrin IX + Mg2+ + H2O = ADP + phosphate + Mg-protoporphyrin IX + 2 H+
   note: natural substrates
   ids: KEGG R03877; MetaCyc RXN1F-20; SABIO-RK 3625; BRENDA BR47981
- hydroxymethylbilane synthase (EC 2.5.1.61) [Homo sapiens HMBS; Mus musculus Hmbs; Saccharomyces cerevisiae S288C HEM3; Escherichia coli K-12 hemC; Arabidopsis thaliana HEMC; Bacillus subtilis subsp. subtilis str. 168 hemC]: 4 porphobilinogen + H2O = hydroxymethylbilane + 4 NH3
   note: multi-step reaction; natural substrates, multi-step reaction
   ids: KEGG R00084; MetaCyc OHMETHYLBILANESYN-RXN; SABIO-RK 669; BRENDA BR44288
- no enzyme assigned: D-Urobilinogen + 2 H+ <=> I-Urobilinogen
   note: natural substrates
   ids: KEGG R06256
-  (EC SPONTANEOUS): Uroporphyrinogen III + Acceptor <=> Uroporphyrin III + 6 H+ + Reduced acceptor
   note: oxygen [CPD:C00007] act as acceptor   non-enzymatic; natural substrates, generic
   ids: KEGG R03195
- no enzyme assigned: Coproporphyrinogen I + Acceptor <=> Coproporphyrin I + Reduced acceptor + 6 H+
   note: natural substrates, generic
   ids: KEGG R04973
-  (EC SPONTANEOUS); chlorophyllide-a oxygenase (EC 1.14.13.122) [Arabidopsis thaliana CAO]: chlorophyllide a + O2 + NADPH + H+ = 71-hydroxychlorophyllide a + H2O + NADP+
   note: first step of two-step reaction (see R10080, R08203+R08204); |FRAME: CHLOROPHYLL-B "Chlorophyll b"| is required for the assembly of stable light-harvesting complexes (LHCs) in the chloroplast of green algae, cyanobacteria and plants|CITS: [10758481][15086960]|. Contains a mononuclear iron centre |CITS: [15086960]|. The enzyme catalyses two successive hydroxylations at the 7-methyl group of |FRAME: CHLOROPHYLLIDE-A|. The second step yields the aldehyde hydrate, which loses H2O spontaneously to form |FRAME: CPD-7014| |CITS: [10758481]|. |FRAME: CHLOROPHYLL-A "Chlorophyll a"| and protochlorophyllide a are not substrates |CITS: [10758481]|.; natural substrates
   ids: KEGG R08203; MetaCyc RXN-7676; BRENDA BR48662
- chlorophyllide a hydrolase (EC 3.1.1.100): chlorophyllide a + H2O = 8-ethyl-12-methyl-3-vinyl-bacteriochlorophyllide d + methanol + CO2
   note: natural substrates
   ids: KEGG R09061; MetaCyc RXN-17429; BRENDA BR51768
- magnesium dechelatase (EC 4.99.1.10) [Arabidopsis thaliana SGR1, SGR2, SGRL]: chlorophyllide a + 2 H+ = pheophorbide a + Mg2+
   note: natural substrates
   ids: KEGG R09033; MetaCyc RXN-7739; BRENDA BR52077
- protochlorophyllide reductase (EC 1.3.1.33) [Arabidopsis thaliana PORA, PORB, PORC]: chlorophyllide a + NADP+ = protochlorophyllide + NADPH + H+
   note: natural substrates
   ids: KEGG R03845; SABIO-RK 3597; BRENDA BR36964
- no enzyme assigned: Divinylchlorophyll a <=> Chlorophyll a
   note: unclear reaction, [4-vinyl] Chl a reductase (4VChlR); natural substrates
   ids: KEGG R06288
- uroporphyrinogen-III synthase (EC 4.2.1.75) [Homo sapiens UROS; Mus musculus Uros; Saccharomyces cerevisiae S288C HEM4; Escherichia coli K-12 hemD; Arabidopsis thaliana UROS; Bacillus subtilis subsp. subtilis str. 168 hemD]: hydroxymethylbilane = uroporphyrinogen III + H2O
   note: natural substrates
   ids: KEGG R03165; MetaCyc UROGENIIISYN-RXN; BRENDA BR452
-  (EC SPONTANEOUS): Hydroxymethylbilane <=> Uroporphyrinogen I + H2O
   note: spontaneous; In the absence of |FRAME: EC-4.2.1.75 "EC 4.2.1.75, uroporphyrinogen-III synthase"|, |FRAME: HYDROXYMETHYLBILANE| cyclizes spontaneously to form |FRAME: CPD-11444|.; natural substrates
   ids: KEGG R03166; MetaCyc RXN-14396
- no enzyme assigned: I-Urobilinogen + 4 H+ <=> L-Urobilinogen
   note: natural substrates
   ids: KEGG R06257
- chlorophyll(ide) b reductase (EC 1.1.1.294) [Arabidopsis thaliana NOL, NYC1]: 71-hydroxychlorophyllide a + NADP+ = chlorophyllide b + NADPH + H+
   note: NAD+ (less effective, see R08914); natural substrates
   ids: KEGG R08915; BRENDA BR48851
- chlorophyll(ide) b reductase (EC 1.1.1.294) [Arabidopsis thaliana NOL, NYC1]: 71-hydroxychlorophyllide a + NAD+ = chlorophyllide b + NADH + H+
   note: NADP+ (more effective, see R08915); natural substrates
   ids: KEGG R08914; BRENDA BR48851_WOP
- chlorophyllide-a oxygenase (EC 1.14.13.122) [Arabidopsis thaliana CAO]: 71-hydroxychlorophyllide a + O2 + NADPH + H+ = chlorophyllide b + 2 H2O + NADP+
   note: second step of two-step reaction (see R10080, R08203+R08204); natural substrates
   ids: KEGG R08204; BRENDA BR50345
- pheophorbidase (EC 3.1.1.82): pheophorbide a + H2O = pyropheophorbide a + methanol + CO2
   note: two-step reaction (R08975+R08976); natural substrates
   ids: KEGG R08974; MetaCyc 3.1.1.82-RXN; BRENDA BR48854
- uroporphyrinogen decarboxylase (EC 4.1.1.37) [Homo sapiens UROD; Mus musculus Urod; Saccharomyces cerevisiae S288C HEM12; Escherichia coli K-12 hemE; Arabidopsis thaliana HEME1, HEME2; Bacillus subtilis subsp. subtilis str. 168 hemE]: uroporphyrinogen III = coproporphyrinogen III + 4 CO2
   note: natural substrates
   ids: KEGG R03197; MetaCyc UROGENDECARBOX-RXN; BRENDA BR296
- uroporphyrinogen decarboxylase (EC 4.1.1.37) [Homo sapiens UROD; Mus musculus Urod; Saccharomyces cerevisiae S288C HEM12; Escherichia coli K-12 hemE; Arabidopsis thaliana HEME1, HEME2; Bacillus subtilis subsp. subtilis str. 168 hemE]: uroporphyrinogen I = coproporphyrinogen I + 4 CO2
   note: natural substrates
   ids: KEGG R04972; MetaCyc RXN-10642; BRENDA BS1428
- coproporphyrinogen oxidase (EC 1.3.3.3) [Homo sapiens CPOX; Mus musculus Cpox; Saccharomyces cerevisiae S288C HEM13; Escherichia coli K-12 hemF; Arabidopsis thaliana CPX1, CPX2]: coproporphyrinogen III + O2 + 2 H+ = protoporphyrinogen-IX + 2 CO2 + 2 H2O
   note: multi-step reaction; natural substrates, multi-step reaction
   ids: KEGG R03220; MetaCyc RXN0-1461; BRENDA BR36839
- coproporphyrinogen III oxidase (coproporphyrin-forming) (EC 1.3.3.15) [Bacillus subtilis subsp. subtilis str. 168 cgoX]; protoporphyrinogen oxidase (EC 1.3.3.4) [Homo sapiens PPOX; Mus musculus Ppox; Saccharomyces cerevisiae S288C HEM14; Arabidopsis thaliana PPOX2, PPOX1]: coproporphyrinogen III + 3 O2 = coproporphyrin III + 3 H2O2
   note: multi-step reaction; natural substrates, multi-step reaction
   ids: KEGG R04178; MetaCyc RXN-17517; SABIO-RK 13675; BRENDA BR51650
Gene names in square brackets are Swiss-Prot proteins with that EC number.

Pathway: Porphyrin metabolism (KEGG pathway; reactions matched in BKMS-react)